NPRL2: pathway-derived functional interactions
Reactome functional interaction network. Organism: Homo sapiens.

NPRL2 inhibits (-) [inhibition, same complex] CASTOR1, CASTOR2, SAMTOR, SESN1, SESN2.
NPRL2 is functionally linked, without direction, to [activation, inhibition] ATP6V0B, ATP6V0C, ATP6V0D1, ATP6V0D2, ATP6V0E1, ATP6V0E2, ATP6V1A, ATP6V1B1, ATP6V1B2, ATP6V1C1, ATP6V1C2, ATP6V1D, ATP6V1E1, ATP6V1E2, ATP6V1F, ATP6V1G1, ATP6V1G2, ATP6V1G3, ATP6V1H, LAMTOR1, LAMTOR2, LAMTOR3, LAMTOR4, LAMTOR5, MLST8, MTOR, RHEB, RPTOR, RRAGA, RRAGB, RRAGC, RRAGD, TCIRG1.
NPRL2 is functionally linked, without direction, to [same complex, same reaction] DEPDC5, ITFG2, KICS2, KPTN, MIOS, NPRL3, SEC13, SEH1L, SZT2, WDR24, WDR59.